Ferrous Compounds
Rattus norvegicus, Comparative Toxicogenomics Database, MeSH D005296

Interactions in context:
- Ferrous Compounds inhibits the reaction [TXNRD1 protein results in increased reduction of Dithionitrobenzoic Acid] (PMID 20457604)

Effects on cell and tissue processes:
- [tebuconazole results in decreased iron ion homeostasis] which results in increased abundance of Ferrous Compounds, in Placenta (PMID 33049508)
- [Adenosine Diphosphate co-treated with Ferrous Compounds] results in increased membrane lipid catabolic process, in Mitochondria, Liver (PMID 12383946)
- Capsaicin inhibits the reaction [[Adenosine Diphosphate co-treated with Ferrous Compounds] results in increased membrane lipid catabolic process], in Mitochondria, Liver (PMID 12383946)
- Carvedilol inhibits the reaction [Ferrous Compounds results in increased membrane lipid catabolic process], in Brain (PMID 1357162)
- Ferrous Compounds promotes the reaction [Tetrachlorodibenzodioxin results in increased membrane lipid catabolic process], in Microsomes, Liver (PMID 3114917)
- Ferrous Compounds results in increased membrane lipid catabolic process, in Brain (PMID 1357162)
